Ortholog: FHF complex subunit HOOK interacting protein 1
KEGG ortholog K26420
Symbol: FHIP1, FAM160A

[Functional classification]
  KEGG Orthology (KO) > Brite Hierarchies > Protein families: genetic information processing > Membrane trafficking
  KEGG Orthology (KO) > Brite Hierarchies > Protein families: signaling and cellular processes > Cytoskeleton proteins
  Membrane trafficking > Endosome - Lysosome transport > Rab GTPases and associated proteins > FTS/Hook/FHIP (FHF) complex
  Cytoskeleton proteins > Eukaryotic cytoskeleton proteins > Microtubules > Tubulin-binding proteins > FTS and Hook-interacting proteins (FHIP)

[Genes in model organisms]
  Homo sapiens (human): FHIP1A, FHIP1B
  Mus musculus (house mouse): Fhip1a, Fhip1b
  Drosophila melanogaster (fruit fly): CG3558
  Caenorhabditis elegans (nematode): C05D11.8
  Rattus norvegicus (rat): Fhip1b, Fhip1a
  Danio rerio (zebrafish): fhip1aa, fhip1b

[References]
  Xu L et al. An FTS/Hook/p107(FHIP) complex interacts with and promotes endosomal clustering by the homotypic vacuolar protein sorting complex. Mol Biol Cell 19:5059-71 (2008) doi:10.1091/mbc.E08-05-0473
